Organism: Homo sapiens (Human)

Member: Cytochrome P450 2C8, gene CYP2C8, UniProt P10632, EC 1.14.14.1
  an organic molecule + reduced [NADPH--hemoprotein reductase] + O2 => an alcohol + oxidized [NADPH--hemoprotein reductase] + H2O + H(+) [RHEA:17149] PMID:11093772, PMID:14559847
  (5Z,8Z,11Z,14Z)-eicosatetraenoate + reduced [NADPH--hemoprotein reductase] + O2 => (11R,12S)-epoxy-(5Z,8Z,14Z)-eicosatrienoate + oxidized [NADPH--hemoprotein reductase] + H2O + H(+) [RHEA:49880] PMID:7574697, PMID:15766564
  (5Z,8Z,11Z,14Z)-eicosatetraenoate + reduced [NADPH--hemoprotein reductase] + O2 => (11S,12R)-epoxy-(5Z,8Z,14Z)-eicosatrienoate + oxidized [NADPH--hemoprotein reductase] + H2O + H(+) [RHEA:49876] PMID:7574697, PMID:15766564
  (5Z,8Z,11Z,14Z)-eicosatetraenoate + reduced [NADPH--hemoprotein reductase] + O2 => (14R,15S)-epoxy-(5Z,8Z,11Z)-eicosatrienoate + oxidized [NADPH--hemoprotein reductase] + H2O + H(+) [RHEA:49860] PMID:19965576, PMID:7574697
  (5Z,8Z,11Z,14Z)-eicosatetraenoate + reduced [NADPH--hemoprotein reductase] + O2 => (14S,15R)-epoxy-(5Z,8Z,11Z)-eicosatrienoate + oxidized [NADPH--hemoprotein reductase] + H2O + H(+) [RHEA:49856] PMID:19965576, PMID:7574697
  (5Z,8Z,11Z,14Z,17Z)-eicosapentaenoate + reduced [NADPH--hemoprotein reductase] + O2 => 11,12-epoxy-(5Z,8Z,14Z,17Z)-eicosatetraenoate + oxidized [NADPH--hemoprotein reductase] + H2O + H(+) [RHEA:52172] PMID:15766564
  (5Z,8Z,11Z,14Z,17Z)-eicosapentaenoate + reduced [NADPH--hemoprotein reductase] + O2 => 14,15-epoxy-(5Z,8Z,11Z,17Z)-eicosatetraenoate + oxidized [NADPH--hemoprotein reductase] + H2O + H(+) [RHEA:52176] PMID:15766564
  (5Z,8Z,11Z,14Z,17Z)-eicosapentaenoate + reduced [NADPH--hemoprotein reductase] + O2 => (17R,18S)-epoxy-(5Z,8Z,11Z,14Z)-eicosatetraenoate + oxidized [NADPH--hemoprotein reductase] + H2O + H(+) [RHEA:39779] PMID:19965576
  (5Z,8Z,11Z,14Z,17Z)-eicosapentaenoate + reduced [NADPH--hemoprotein reductase] + O2 => (17S,18R)-epoxy-(5Z,8Z,11Z,14Z)-eicosatetraenoate + oxidized [NADPH--hemoprotein reductase] + H2O + H(+) [RHEA:39783] PMID:19965576
  (4Z,7Z,10Z,13Z,16Z,19Z)-docosahexaenoate + reduced [NADPH--hemoprotein reductase] + O2 => (19R,20S)-epoxy-(4Z,7Z,10Z,13Z,16Z)-docosapentaenoate + oxidized [NADPH--hemoprotein reductase] + H2O + H(+) [RHEA:52120] PMID:19965576
  (4Z,7Z,10Z,13Z,16Z,19Z)-docosahexaenoate + reduced [NADPH--hemoprotein reductase] + O2 => (19S,20R)-epoxy-(4Z,7Z,10Z,13Z,16Z)-docosapentaenoate + oxidized [NADPH--hemoprotein reductase] + H2O + H(+) [RHEA:52124] PMID:19965576
  all-trans-retinoate + reduced [NADPH--hemoprotein reductase] + O2 => all-trans-4-hydroxyretinoate + oxidized [NADPH--hemoprotein reductase] + H2O + H(+) [RHEA:51984] PMID:11093772
  17beta-estradiol + reduced [NADPH--hemoprotein reductase] + O2 => 16alpha,17beta-estriol + oxidized [NADPH--hemoprotein reductase] + H2O + H(+) [RHEA:47332] PMID:14559847
  estrone + reduced [NADPH--hemoprotein reductase] + O2 => 16alpha-hydroxyestrone + oxidized [NADPH--hemoprotein reductase] + H2O + H(+) [RHEA:47204] PMID:14559847
  Cofactors: heme
  Location: Endoplasmic reticulum membrane; Peripheral membrane protein. Microsome membrane; Peripheral membrane protein
  Function: A cytochrome P450 monooxygenase involved in the metabolism of various endogenous substrates, including fatty acids, steroid hormones and vitamins (PubMed:11093772, PubMed:14559847, PubMed:15766564, PubMed:19965576, PubMed:7574697). Mechanistically, uses molecular oxygen inserting one oxygen atom into a substrate, and reducing the second into a water molecule, with two electrons provided by NADPH via cytochrome P450 reductase (NADPH--hemoprotein reductase) (PubMed:11093772, PubMed:14559847, PubMed:15766564, PubMed:19965576, PubMed:7574697). Primarily catalyzes the epoxidation of double bonds of polyunsaturated fatty acids (PUFA) with a preference for the last double bond (PubMed:15766564, PubMed:19965576, PubMed:7574697). Catalyzes the hydroxylation of carbon-hydrogen bonds. Metabolizes all trans-retinoic acid toward its 4-hydroxylated form (PubMed:11093772). Displays 16-alpha hydroxylase activity toward estrogen steroid hormones, 17beta-estradiol (E2) and estrone (E1) (PubMed:14559847). Plays a role in the oxidative metabolism of xenobiotics. It is the principal enzyme responsible for the metabolism of the anti-cancer drug paclitaxel (taxol) (PubMed:26427316).
  Evidence for the pathway: experimental (PMID:14559847)
Member: NADPH:adrenodoxin oxidoreductase, mitochondrial, gene FDXR, UniProt P22570, EC 1.18.1.6, 1.18.1.-
  2 reduced [adrenodoxin] + NADP(+) + H(+) = 2 oxidized [adrenodoxin] + NADPH [RHEA:42312]
  2 reduced [2Fe-2S]-[ferredoxin] + NADP(+) + H(+) = 2 oxidized [2Fe-2S]-[ferredoxin] + NADPH [RHEA:20125] PMID:38425362
  Cofactors: FAD
  Location: Mitochondrion. Mitochondrion inner membrane; Peripheral membrane protein
  Evidence for the pathway: by similarity
Member: 11-beta-hydroxysteroid dehydrogenase 1, gene HSD11B1, UniProt P28845, EC 1.1.1.146, 1.1.1.201
  an 11beta-hydroxysteroid + NADP(+) <=> an 11-oxosteroid + NADPH + H(+) [RHEA:11388] PMID:10497248, PMID:11481269, PMID:12460758, PMID:14973125, PMID:15152005, PMID:15280030, PMID:17070044, PMID:17593962, PMID:17919905, PMID:21453287, PMID:23685396, PMID:27927697, PMID:30902677, PMID:8319583
  cortisone + NADPH + H(+) <=> cortisol + NADP(+) [RHEA:68616] PMID:11481269, PMID:12460758, PMID:15152005, PMID:15280030, PMID:17593962, PMID:21453287, PMID:27927697, PMID:30902677, PMID:8319583
  corticosterone + NADP(+) <=> 11-dehydrocorticosterone + NADPH + H(+) [RHEA:42200] PMID:10497248, PMID:14973125
  a 7-oxosteroid + NADPH + H(+) => a 7beta-hydroxysteroid + NADP(+) [RHEA:20233] PMID:14973125, PMID:15095019, PMID:15152005, PMID:17593962, PMID:21453287
  7-oxocholesterol + NADPH + H(+) => 7beta-hydroxycholesterol + NADP(+) [RHEA:68656] PMID:14973125, PMID:15095019, PMID:15152005
  7-oxolithocholate + NADPH + H(+) => chenodeoxycholate + NADP(+) [RHEA:53820] PMID:21453287
  7-oxolithocholate + NADPH + H(+) => ursodeoxycholate + NADP(+) [RHEA:47540] PMID:21453287
  7-oxoglycolithocholate + NADPH + H(+) => glycochenodeoxycholate + NADP(+) [RHEA:65056] PMID:21453287
  7-oxotaurolithocholate + NADPH + H(+) => taurochenodeoxycholate + NADP(+) [RHEA:65060] PMID:21453287
  7-oxotaurolithocholate + NADPH + H(+) => tauroursodeoxycholate + NADP(+) [RHEA:68980] PMID:21453287
  7-oxoglycolithocholate + NADPH + H(+) => glycoursodeoxycholate + NADP(+) [RHEA:68976] PMID:21453287
  7-oxopregnenolone + NADPH + H(+) => 7beta-hydroxypregnenolone + NADP(+) [RHEA:69436] PMID:17593962
  3beta,7alpha-dihydroxyandrost-5-en-17-one + NADP(+) => 3beta-hydroxy-5-androstene-7,17-dione + NADPH + H(+) [RHEA:69440] PMID:17593962
  3beta-hydroxy-5-androstene-7,17-dione + NADPH + H(+) => 3beta,7beta-dihydroxyandrost-5-en-17-one + NADP(+) [RHEA:69452] PMID:17593962
  3beta-hydroxy-5alpha-androstane-7,17-dione + NADPH + H(+) => 3beta,7beta-dihydroxy-5alpha-androstan-17-one + NADP(+) [RHEA:69456] PMID:17593962
  11beta-hydroxyandrost-4-ene-3,17-dione + NADP(+) <=> androst-4-ene-3,11,17-trione + NADPH + H(+) [RHEA:86411] PMID:23685396
  11beta,17beta-dihydroxyandrost-4-ene-3-one + NADP(+) <=> 17beta-hydroxyandrost-4-ene-3,11-dione + NADPH + H(+) [RHEA:86451] PMID:23685396
  Regulation: Hexose-6-phosphate dehydrogenase (H6PD) provides cosubstrate NADPH, and the glucose-6-phosphate transporter in the ER-membrane supplies the substrate for H6PDH, their activities stimulate the reduction of cortisone and abolish the oxidation of cortisol.
  Location: Endoplasmic reticulum membrane; Single-pass type II membrane protein
  Evidence for the pathway: curator inference
Member: 11-beta-hydroxysteroid dehydrogenase type 2, gene HSD11B2, UniProt P80365, EC 1.1.1.-
  an 11beta-hydroxysteroid + NAD(+) => an 11-oxosteroid + NADH + H(+) [RHEA:53116] PMID:10497248, PMID:12788846, PMID:17314322, PMID:22796344, PMID:23685396, PMID:27927697, PMID:30902677, PMID:33387577, PMID:7859916, PMID:8538347
  cortisol + NAD(+) => cortisone + NADH + H(+) [RHEA:50208] PMID:12788846, PMID:17314322, PMID:22796344, PMID:27927697, PMID:30902677, PMID:33387577, PMID:7859916, PMID:8538347
  corticosterone + NAD(+) => 11-dehydrocorticosterone + NADH + H(+) [RHEA:42204] PMID:10497248, PMID:17314322, PMID:22796344, PMID:7859916
  11beta,17beta-dihydroxyandrost-4-ene-3-one + NAD(+) => 17beta-hydroxyandrost-4-ene-3,11-dione + NADH + H(+) [RHEA:69368] PMID:22796344, PMID:23685396, PMID:27927697
  11beta-hydroxyandrost-4-ene-3,17-dione + NAD(+) => androst-4-ene-3,11,17-trione + NADH + H(+) [RHEA:69408] PMID:23685396, PMID:27927697
  7-oxocholesterol + NADPH + H(+) => 7beta-hydroxycholesterol + NADP(+) [RHEA:68656]
  Regulation: Inhibited by glycyrrhetinic acid (derived from liquorice).
  Location: Microsome. Endoplasmic reticulum
  Function: Catalyzes the conversion of biologically active 11beta-hydroxyglucocorticoids (11beta-hydroxysteroid) such as cortisol, to inactive 11-ketoglucocorticoids (11-oxosteroid) such as cortisone, in the presence of NAD(+) (PubMed:10497248, PubMed:12788846, PubMed:17314322, PubMed:22796344, PubMed:23685396, PubMed:27927697, PubMed:30902677, PubMed:33387577, PubMed:7859916, PubMed:8538347). Functions as a dehydrogenase (oxidase), thereby decreasing the concentration of active glucocorticoids, thus protecting the nonselective mineralocorticoid receptor from occupation by glucocorticoids (PubMed:10497248, PubMed:12788846, PubMed:17314322, PubMed:33387577, PubMed:7859916). Plays an important role in maintaining glucocorticoids balance during preimplantation and protects the fetus from excessive maternal corticosterone exposure (By similarity). Catalyzes the oxidation of 11beta-hydroxytestosterone (11beta,17beta-dihydroxyandrost-4-ene-3-one) to 11-ketotestosterone (17beta-hydroxyandrost-4-ene-3,11-dione), a major bioactive androgen (PubMed:22796344, PubMed:27927697). Catalyzes the conversion of 11beta-hydroxyandrostenedione (11beta-hydroxyandrost-4-ene-3,17-dione) to 11-ketoandrostenedione (androst-4-ene-3,11,17-trione), which can be further metabolized to 11-ketotestosterone (PubMed:23685396, PubMed:27927697). Converts 7-beta-25-dihydroxycholesterol to 7-oxo-25-hydroxycholesterol in vitro (PubMed:30902677). 7-beta-25-dihydroxycholesterol (not 7-oxo-25-hydroxycholesterol) acts as a ligand for the G protein-coupled receptor (GPCR) Epstein-Barr virus-induced gene 2 (EBI2) and may thereby regulate immune cell migration (PubMed:30902677). May protect ovulating oocytes and fertilizing spermatozoa from the adverse effects of cortisol (By similarity). Catalyzes the conversion of 7-beta-hydroxycholesterol into 7-ketocholesterol (7-oxocholesterol), a precursor of 7-keto,27-hydroxycholesterol, which activates smoothened (SMO) and the smoothened signaling pathway (By similarity).
  Evidence for the pathway: curator inference
Member: 3-hydroxyacyl-CoA dehydrogenase type-2, gene HSD17B10, UniProt Q99714, EC 1.1.1.35, 1.1.1.62, 1.1.1.239, 1.1.1.178, 1.1.1.53, 1.1.1.159
  a (3S)-3-hydroxyacyl-CoA + NAD(+) <=> a 3-oxoacyl-CoA + NADH + H(+) [RHEA:22432] PMID:10600649, PMID:12917011, PMID:25925575, PMID:26950678, PMID:9553139
  (2S,3S)-3-hydroxy-2-methylbutanoyl-CoA + NAD(+) => 2-methyl-3-oxobutanoyl-CoA + NADH + H(+) [RHEA:13281] PMID:18996107, PMID:19706438, PMID:20077426
  testosterone + NAD(+) => androst-4-ene-3,17-dione + NADH + H(+) [RHEA:14929] PMID:12917011
  17beta-hydroxy-5alpha-androstan-3-one + NADH + H(+) => 5alpha-androstane-3alpha,17beta-diol + NAD(+) [RHEA:42004] PMID:12917011
  17beta-estradiol + NAD(+) => estrone + NADH + H(+) [RHEA:24612] PMID:10600649, PMID:12917011
  cholate + NAD(+) => 3alpha,12alpha-dihydroxy-7-oxo-5beta-cholanate + NADH + H(+) [RHEA:19409] PMID:12917011
  (3S)-3-hydroxybutanoyl-CoA + NAD(+) <=> acetoacetyl-CoA + NADH + H(+) [RHEA:30799] PMID:10600649, PMID:12917011, PMID:9553139, PMID:25925575
  (3S)-hydroxyoctanoyl-CoA + NAD(+) <=> 3-oxooctanoyl-CoA + NADH + H(+) [RHEA:31195] PMID:9553139
  (3S)-hydroxyhexadecanoyl-CoA + NAD(+) <=> 3-oxohexadecanoyl-CoA + NADH + H(+) [RHEA:31159] PMID:9553139
  17beta-hydroxy-5alpha-androstan-3-one + NAD(+) => 5alpha-androstan-3,17-dione + NADH + H(+) [RHEA:41992] PMID:12917011
  5alpha-pregnan-20beta-ol-3-one + NAD(+) => 5alpha-pregnane-3,20-dione + NADH + H(+) [RHEA:42008] PMID:12917011
  3alpha-hydroxy-5alpha-pregnan-20-one + NAD(+) => 5alpha-pregnane-3,20-dione + NADH + H(+) [RHEA:41980] PMID:19706438, PMID:28888424
  cortisone + NAD(+) => 17alpha-hydroxypregn-4-en-3,11,20-trione-21-al + NADH + H(+) [RHEA:42016] PMID:12917011
  11-dehydrocorticosterone + NAD(+) => pregn-4-ene-3,11,20,21-tetraone + NADH + H(+) [RHEA:42020] PMID:12917011
  cortisol + NAD(+) => 11beta,17alpha-dihydroxypregn-4-ene-3,20,21-trione + NADH + H(+) [RHEA:42012] PMID:12917011
  chenodeoxycholate + NAD(+) => 7-oxolithocholate + NADH + H(+) [RHEA:42036] PMID:12917011
  ursodeoxycholate + NAD(+) => 7-oxolithocholate + NADH + H(+) [RHEA:42028] PMID:12917011
  3beta,7beta-dihydroxy-5beta-cholan-24-oate + NAD(+) => 3beta-hydroxy-7-oxo-5beta-cholan-24-oate + NADH + H(+) [RHEA:42024] PMID:12917011
  Regulation: The phospholipase C-like activity toward cardiolipin is inhibited by amyloid-beta peptide.
  Location: Mitochondrion. Mitochondrion matrix, mitochondrion nucleoid
  Evidence for the pathway: experimental (PMID:10600649, PMID:12917011)
Member: 17-beta-hydroxysteroid dehydrogenase type 3, gene HSD17B3, UniProt P37058, EC 1.1.1.62, 1.1.1.64
  a 17-oxo steroid + NADPH + H(+) => a 17beta-hydroxy steroid + NADP(+) [RHEA:69284] PMID:16216911, PMID:23856005, PMID:26545797, PMID:27927697, PMID:8075637
  androst-4-ene-3,17-dione + NADPH + H(+) => testosterone + NADP(+) [RHEA:14981] PMID:16216911, PMID:23856005, PMID:26545797, PMID:27927697, PMID:8075637
  estrone + NADPH + H(+) => 17beta-estradiol + NADP(+) [RHEA:24616] PMID:8075637
  3beta-hydroxyandrost-5-en-17-one + NADPH + H(+) => androst-5-en-3beta,17beta-diol + NADP(+) [RHEA:46628] PMID:16216911, PMID:8075637
  5alpha-androstan-3,17-dione + NADPH + H(+) => 17beta-hydroxy-5alpha-androstan-3-one + NADP(+) [RHEA:42120] PMID:16216911
  androsterone + NADPH + H(+) => 5alpha-androstane-3alpha,17beta-diol + NADP(+) [RHEA:42156] PMID:16216911
  3beta-hydroxy-5alpha-androstan-17-one + NADPH + H(+) => 5alpha-androstane-3beta,17beta-diol + NADP(+) [RHEA:53480] PMID:16216911
  androst-4-ene-3,11,17-trione + NADPH + H(+) => 17beta-hydroxyandrost-4-ene-3,11-dione + NADP(+) [RHEA:53484] PMID:16216911, PMID:23856005, PMID:27927697
  11beta-hydroxyandrost-4-ene-3,17-dione + NADPH + H(+) => 11beta,17beta-dihydroxyandrost-4-ene-3-one + NADP(+) [RHEA:53488] PMID:16216911
  Location: Endoplasmic reticulum
  Evidence for the pathway: curator inference
Member: 3 beta-hydroxysteroid dehydrogenase/Delta 5-->4-isomerase type 1, gene HSD3B1, UniProt P14060, EC 1.1.1.145, 1.1.1.270, 1.1.1.210, 5.3.3.1
  a 3beta-hydroxy-Delta(5)-steroid + NAD(+) = a 3-oxo-Delta(5)-steroid + NADH + H(+) [RHEA:24076] PMID:1401999
  pregnenolone + NAD(+) = pregn-5-ene-3,20-dione + NADH + H(+) [RHEA:43924] PMID:1401999
  3beta-hydroxyandrost-5-en-17-one + NAD(+) = androst-5-ene-3,17-dione + NADH + H(+) [RHEA:43932] PMID:1401999
  androst-5-en-3beta,17beta-diol + NAD(+) = 17beta-hydroxy-androst-5-en-3-one + NADH + H(+) [RHEA:56932]
  a 3beta-hydroxysteroid + NADP(+) = a 3-oxosteroid + NADPH + H(+) [RHEA:34787] PMID:1401999
  5alpha-androstane-3beta,17beta-diol + NADP(+) = 17beta-hydroxy-5alpha-androstan-3-one + NADPH + H(+) [RHEA:16297] PMID:1401999
  3beta-hydroxy-5alpha-androstan-17-one + NADP(+) = 5alpha-androstan-3,17-dione + NADPH + H(+) [RHEA:56916]
  a 3-oxo-Delta(5)-steroid = a 3-oxo-Delta(4)-steroid [RHEA:14709] PMID:1401999
  pregn-5-ene-3,20-dione = progesterone [RHEA:43928] PMID:1401999
  androst-5-ene-3,17-dione = androst-4-ene-3,17-dione [RHEA:43936] PMID:1401999
  17beta-hydroxy-androst-5-en-3-one = testosterone [RHEA:56936]
  5alpha-androstane-3beta,17beta-diol + NAD(+) = 17beta-hydroxy-5alpha-androstan-3-one + NADH + H(+) [RHEA:42184] PMID:1401999
  Location: Endoplasmic reticulum membrane; Single-pass membrane protein. Mitochondrion membrane; Single-pass membrane protein
  Function: A bifunctional enzyme responsible for the oxidation and isomerization of 3beta-hydroxy-Delta(5)-steroid precursors to 3-oxo-Delta(4)-steroids, an essential step in steroid hormone biosynthesis. Specifically catalyzes the conversion of pregnenolone to progesterone, 17alpha-hydroxypregnenolone to 17alpha-hydroxyprogesterone, dehydroepiandrosterone (DHEA) to 4-androstenedione, and androstenediol to testosterone. Additionally, catalyzes the interconversion between 3beta-hydroxy and 3-oxo-5alpha-androstane steroids controlling the bioavalability of the active forms. Specifically converts dihydrotestosterone to its inactive form 5alpha-androstanediol, that does not bind androgen receptor/AR. Also converts androstanedione, a precursor of testosterone and estrone, to epiandrosterone (PubMed:1401999, PubMed:2139411). Expected to use NAD(+) as preferred electron donor for the 3beta-hydroxy-steroid dehydrogenase activity and NADPH for the 3-ketosteroid reductase activity (Probable).
  Evidence for the pathway: experimental (PMID:1401999)

Pathway: Steroid metabolism in Homo sapiens (Human). (part 2 of 2)
